Hydrogen Peroxide
Carassius cuvieri, Comparative Toxicogenomics Database, MeSH D006861

Hydrogen Peroxide results in increased expression of mRNA:
- MT1 (PMID 17337234)
